One subsystem of Koduru2022 - Lactobacillus casei LC5 (BioModels MODEL2210190003), a genome-scale metabolic model of Lacticaseibacillus casei: 149 reactions.

1. biomass equation
   2.57384 CRB_LCA + 0.03247 DNA_LCA + 0.000288 LTA_LCA + 2.6911 PROT_LCA + 0.14757 RNA_LCA + 27.2 ATP + 1e-05 Biotin + 1.8e-05 clpn_LCA + 0.0002 Coenzyme A + 27.2 H2O + 0.000164 lyspg_LCA + 0.0002 Nicotinamide adenine dinucleotide + 0.02383 peptido_LCA + 0.000625 pg_LCA + 1e-05 5,6,7,8-Tetrahydrofolate + 1e-05 Thiamine diphosphate + 0.0002 Undecaprenyl diphosphate => 27.2 ADP + 27.2 H+ + 27.2 Phosphate  (cytosol)

Boundary reactions, unknownCompartment2, leaves the system: (2-Aminoethyl)phosphonate; L-2-hydroxyisocaproate; 2-methyl butanoic acid; 2-Methylbutanal; 2-methylbutanol; 2-methylpropanoic acid; (R)-3-(4-Hydroxyphenyl)lactate; 3-methylbutanoic acid; 3-methylbutanal; 3-methylbutanol; 4-Aminobutanoate; Acetate; Acetaldehyde; N-Acetyl-D-galactosamine; N-Acetyl-D-glucosamine; (R)-Acetoin; (R,R)-2,3-Butanediol; Benzaldehyde; Choline; Citrate; CO2; Dihydroxyacetone; Diacetyl; Deoxyribose; Ethanol; Formate; L-Fucose; Galactitol; D-Gluconate; Glycine betaine; sn-Glycerol 3-phosphate; Glycolate; Histamine; imidazole lactate; Indolelactate; D-Lactate; L-Lactate; L-Malate; Maltodextrin; Melibiose; Methional; Mn2+; D-Mannitol; Sodium; O2; Phenol; Phenyl lactate; Putrescine; Pyruvate; D-Sorbitol; Shikimate; Spermidine; Succinate; Trehalose; L-Arabinose; cellobiose; D-Fructose; D-Galactose; Glycerol; Lactose; Maltose; D-Mannose; D-Ribose; Sucrose; D-Xylose; 4-Aminobenzoate; Adenine; Cytosine; Deoxycytidine; Guanine; Hypoxanthine; Inosine; Orotate; Thymidine; Uracil; Xanthine; L-Rhamnose; Raffinose; Magnesium; Propionate (n-C3:0); Chtn c; Hydrogen peroxide; Stachyose; Galactosylglycerol; 1 alpha D Galactosyl myo inositol; Epimelibiose; N-Acetylmuramate; strch; Kestose (2 fru, 1 glc inulin-type fructo-oligosaccharide); D-Alanine; Methanethiol; Glycolaldehyde; Diphosphate; D-Serine; Bicarbonate; NMN; D-Glucosamine; Mannotriose (beta-1,4); xyloside; D-Galactonate; octanoate (n-C8:0); Decanoate (n-C10:0); Dodecanoate (n-C12:0); ttdca; Hexadecanoate (n-C16:0); Hexadecenoate (n-C16:1); Octadecanoate (n-C18:0); Octadecenoate (n-C18:1).

Boundary reactions, unknownCompartment2, both ways: H+; H2O; Ammonium; Nitrate; Phosphate; Sulfate; D-Glucose; L-Alanine; L-Arginine; L-Asparagine; L-Aspartate; L-Cysteine; L-Glutamine; L-Glutamate; Glycine; L-Histidine; L-Isoleucine; L-Leucine; L-Lysine; L-Methionine; L-Phenylalanine; L-Proline; L-Serine; L-Threonine; L-Tryptophan; L-Tyrosine; L-Valine; Biotin; Folate; Nicotinate; (R)-Pantothenate; Pyridoxamine; Pyridoxine; Riboflavin; Thiamin; Sulfite; Fe2; Zinc.

Boundary reactions, cytosol, leaves the system: 4,5-dihydroxy-2,3-pentanedione; Cellulose.

Subsystem: Exchange